Zinc (part 1 of 6)
Homo sapiens, Comparative Toxicogenomics Database, MeSH D015032

Zinc deficiency results in increased expression of mRNA:
- AARS1, ABCA1, ABCB9, ABCG1, ADAM19, ALDH3B1, ALDH6A1, ALOX5, APOBEC3B, ARID3A, ASAP1-IT1, AURKA, AURKB, BIK, BIRC5, BMP8B, BUB1, C1QB, CAMK1G, CAPN11, CCNA2, CCNB2, CCR9, CD38, CDC20, CDC45, CDCA5, CDCA8, CDT1, CENPM, CIC, CKAP4, CLPTM1L, COL18A1, COPG1, CXXC1, DCTN1, DENND5B, DLGAP5, DUSP5, EHBP1L1, EIF4G3, F5, FAHD2B, FBH1, FBXO11, FKBP11, FKBP2, FLOT2, GLDC, GMPPA, GMPPB, GPRC5D, HJURP, HSP90B1, HYOU1, IFNAR2, IGKV1D-33, IGKV3D-20, IGLL1, IGLL3P, IL4R, INTS3, IRF4, IRF9, ITM2C, JCHAIN, KIF1B, KIF20A, KIF2C, LAMA5, LILRB1, MAGT1, MCM2, MCM4, MGAT3, MIR205, MIR208A, MLEC, MTF1, MYDGF, MYH9, MZB1, NARF, NCAPG, NFKB2, NLRP1, NLRP7, NPIPB15, NT5DC2, NUSAP1, OR2AG1, OTUD5, OXCT2, P4HB, PACRGL, PARM1, PCYOX1, PDIA4, PDIA5, PHGDH, PIM2, POU2AF1, PRR11, PTK2B, PTTG3P, RARA, RCC2, RPS27P19, RRBP1, SDF2L1, SEC13, SEC23B, SEC61A1, SEMA3E, SEMA4A, SHMT1, SIL1, SLC12A9, SLC1A4, SLC2A5, SLC35A5, SLC35B1, SLC38A10, SLX4, SNORA11B, SORL1, SORT1, SPATS2, SPC24, SPCS2, SRPRA, STT3A, TAP1, TCF4, TENT5A, TK1, TLN1, TMEM106A, TMEM214, TNFRSF13B, TNFRSF17, TOP2A, TPX2, TRAM2, TRIP13, TRPM3, TXNDC11, TXNDC5, TYMS (PMID 22171008)
- UBA1, UBE2C, UBE2J1, UHRF1, VPS8, WAS, ZBP1, ZBTB32, ZBTB43, ZNF341, ZNF486, ZYX (PMID 22171008)
- ABCF2, ACADSB, ADH6, ADRA1A, ANXA10, ARID1A, ASAP3, B3GAT1, BAG5, CAPN6, CCL24, CCNT1, CDC25A, CDH1, CDKAL1, CELSR3, CFAP410, CLCN3, CNGB1, COL3A1, CPQ, CSHL1, CYP24A1, CYP2D6, CYP2F1, CYP7A1, CYRIA, DBT, DIAPH1, EPS15P1, EYA3, FAM120C, FOXB1, GAD1, GCA, GFRA2, GM2A, GPR183, GSTM4, GYG2, H2AX, H4C12, HBS1L, HLA-G, HNRNPH1, HPCAL1, HTR7, IGF1, INE1, ITGB1, KDM4B, KLF6, L2HGDH, LAMA4, MAGOHB, MASP1, MBTD1, MBTPS1, MIA2, MT4, MTF2, MTUS1, NAAA, NAB1, NACAD, NCOA3, NCR3, NOL3, NR4A1, NTRK2, OR2A9P, PDE4A, PDE4DIP, PDK1, PEX1, PLPBP, POLR2A, PPM1A, PRELP, PTGS1, RAB3A, RFX3, RGS12, RNF5, RUNDC3B, RUNX1T1, SAMSN1, SAP30, SGCD, SLC12A4, SLC13A1, SLC25A37, SLC29A2, SLC52A1, SMAD6, SRC, STAT6, SYNE1, THY1, TNNI3K, TP53, TTC22, TUBAL3, UBA7, UBE2M, UGT1A3, USP18, YBX1, YWHAE, ZBBX, ZNF141, ZWILCH (PMID 18356318)
- COMP, DDB2, ELN, FTL, IL10, MAP4, MAPK12 (PMID 12888634)
- CXCL8, ICAM1, IL6 (PMID 30635848)

Zinc deficiency results in decreased expression of mRNA:
- AASDHPPT, ACKR3, AKR1C3, ANKRD46, AQP12B, ARL14EP, ARL6IP5, BBS10, BCL2L13, BMI1, BRK1, C1orf52, C9orf78, C9orf85, CCL3L1, CCL3L3, CCL4L1, CCNB1IP1, CD160, CD226, CEP20, CLNS1A, COX7A2L, CREBZF, CRIPT, CRYZ, CYP2R1, DCK, DNAJA4, ENPP4, ERP27, FAM220A, FASLG, FAU, FBXO3, FSAF1, GK5, GNG2, GZMK, HOPX, HSF2, HSF5, KANSL2, KBTBD6, KCTD5, KGD4, KLHL42, KLRD1, KPNA5, LAIR2, LEMD3, LEPROTL1, LTBP2, LYRM4, MED30, MED4, METTL4, MFF, MFSD6, MIR10B, MIR145, MIR146A, MIR155, MIR15B, MIR192, MIR195, MIR200A, MIR200B, MIR200C, MIR204, MIR211, MIR25, MIR296, MIR375, MIS12, MLLT11, MOCS2, MRPS17, MS4A1, NGRN, NUDT11, PACC1, PALB2, POP5, PRKAB2, PRR5L, PTGDR, PTGER2, RAB11A, RAB27B, RCN2, RGS18, RPA2, RPL36P14, RPL5, RPS12P22, RPS12P23, RPS12P4, RPS13, RPS25P6, RPSAP19, RPSAP56, SDHDP2, SENP7, SERPINE2, SETMAR, SLC27A5, SLC30A4, SLC39A3, SLC66A3, SLFN12, SMARCE1, SMIM26, SMYD2, SNHG29, SNORA50C, SNORD21, SOCS2, STK26, STK39, STX16, TAF7, TGDS, THEMIS, TMEM106B, TMEM230, TMEM35B, TMEM9B, TOGARAM2, TRAPPC2B, TRIAP1, TSPAN13, VAMP4, VTA1, ZCCHC7, ZNF256, ZNF304, ZNF32, ZNF480, ZNF550, ZNF594, ZSCAN26, ZXDB (PMID 22171008)
- AASS, ABCG5, ADAM3A, ADGRL4, AFDN-DT, AGXT, AMBN, APC, ATP1A3, BCL7A, BRCA2, BRD8, C7, CA5A, CADM1, CFHR2, CHAC1, CLEC1A, CMKLR1, CNGB3, COCH, COL6A2, COL8A1, CPN2, CR1, CROCC, CSF2RA, DEPTOR, DKK2, DRP2, EDA, EXOSC1, FAM204A, FHL5, FLT1, FOSL2, FUT9, GFI1B, GPR6, GRM1, GRM5, GSDMB, GYPA, H2BC13, HAL, HMG20B, HNMT, HOXC10, HRK, ICAM2, IGHD, IGKV1D-13, IL9, INHBC, INSM1, INVS, KANK2, KCNA5, KIR3DL1, KL, KLHL23, KRTAP9-9, LGALS2, LHX2, LIF, LINC00474, LRRN3, MARCKS, MCL1, MFAP3L, MRE11, MYH14, MYH6, MYH7, MYOC, NEK2, NFKB2, NOP14-AS1, NOX1, NPHS1, PAX6, PCP4, PER3, PHC3, PPIA, PRB1, PSG1, PYGO1, RASIP1, RHEB, RORB, RPL37A, RPL38, RPS10, RPS19, RRBP1, RRN3P1, S100A13, S100A5, SARDH, SEZ6L, SMG7-AS1, SNRPE, SPN, SST, STC2, TCF3, TMLHE, TMOD2, TP73, TRIM15, VASH2, VTN, WIPF1, WWC1, XRCC4, ZMIZ2, ZNF174, ZNF821 (PMID 18356318)
- CDC20, CRYAA, FMO4, NME1, PURA, STIP1 (PMID 12888634)
- SLC30A1, SLC30A5, SLC39A7 (PMID 19720134)
- GCLC, GCLM (PMID 23377617)
- APOA1 (PMID 12107072)

Zinc results in increased expression of mRNA:
- BAG3, CALD1, CCDC102B, CD9, CFTR, CPS1, DENND2B, DHRS2, FOXD1, GRIK2, HMOX1, HSPA1A, HSPA6, ITGB6, MT1HL1, MT1M, NOX4, PGF, PIK3R4, SBNO1, SLC48A1, TFPI2, USE1 (PMID 16870260)
- AKT1, BCL2L11, CCND1, CDKN1C, GNPTG, ITGAX, JAK3, JOSD2, LINC00324, MAP3K12, MT1JP, PEMT, PIK3C2A, PIK3R3, PIK3R5, SMO, SOX12, SOX3, TRAF6, TSC2, YPEL1 (PMID 19071009)
- ACADS, BLK, CD22, CNBP, EMID1, ERCC1, KAT8, MAL, MT1F, MT1L, PGK1, PTGES2, UNC119 (PMID 15226459)
- MT1A, MT1B, MT1E, MT1G, MT1H, MT1X (PMID 11168427)
- CFB, DCBLD2, FTL, MRAS (PMID 15984569)
- BAX, CDKN1A, MCL1 (PMID 12107073)
- BUB1, ITGB8, SLC14A2 (PMID 18316168)
- IFNG, IL1B, TNF (PMID 16472982)
- IL10, PTPRN, SLCO1C1 (PMID 17622302)
- IL2, IL2RA (PMID 17162254)
- MTF1, SLC30A1 (PMID 14568174)
- APOA1 (PMID 12107072)
- CXCL8 (PMID 16373669)
- GAST (PMID 24363439)
- HBEGF (PMID 12972402)
- ICAM1 (PMID 7893746)
- MT2A (PMID 11127411)
- MT3 (PMID 18208603)
- PTGS2 (PMID 15980035)
- SLC30A2 (PMID 20479680)
- TNFAIP3 (PMID 21035309)
- XAF1 (PMID 28507149)

Zinc results in decreased expression of mRNA:
- ATM, CCNE2, FOXF2, ILK, IQCE, ITGA2, ITGA3, ITGAV, ITGB2, ITGB6, MRGPRG-AS1, NF1, OR1D2, PIMREG, REXO1L1P, SCFD2, SLC30A3, SLC30A7, SLC39A5, SLC39A7, SLC39A9, ZNF296 (PMID 19071009)
- CTSL, CXCL3, EGLN1, FABP4, IFNAR1, IL1R2, IL24, IL6, IDO1, KITLG, LEP, MMP19, MMP9, NR1H3, NXPH4, P2RY6, PGD, SERPINB2, SERPINB8, SERPINB9, SPON1 (PMID 18316168)
- ADAM2, CDR1, F2RL2, MTA2, NDUFAF5, NF2, PEG3, SCARA3, SPICE1, TRA2A (PMID 16870260)
- BAG1, CEP15, DYNC1H1, FABP5, FADS1, GADD45A, PTS, RO60, SLC39A1, WDR46 (PMID 15226459)
- CKMT1A, HAVCR1, RNASE4, SPINK4, USH1C (PMID 15984569)
- SLC30A1, SLC30A5, SLC39A4 (PMID 15753530)
- IL10 (PMID 17622302)
- SLC39A3 (PMID 16434472)
- TNF (PMID 21035309)

Zinc results in decreased expression of protein:
- AK3, CCT7, GOT2, NDUFV2, PKM, PPA2, PYCR2, RPIA, SERPINH1, SRSF9 (PMID 15984569)
- BCL2, BCL2L1, NFKB1, RELA (PMID 16472982)
- CCND1, IGF1R, IRS1, IRS2 (PMID 19913001)
- CRP, IL1B, IL6, VCAM1 (PMID 20427734)
- SLC30A1, SLC30A5, SLC39A4 (PMID 15753530)
- APOA1 (PMID 12679171)
- BIRC3 (PMID 12429649)
- CCL2 (PMID 18215484)
- IL10 (PMID 18842795)
- PRL (PMID 19595304)
- SLC39A7 (PMID 15705588)
- TNF (PMID 17344507)

Zinc affects the expression of mRNA:
- ANXA1, ANXA3, ATF5, BTBD2, CDC42BPB, CIITA, CYB5R3, GABARAPL2, ICAM1, ID3, IGFBP7, IGLL1, IKBKB, IL9R, ITGA1, KLRB1, LY96, NQO2, RASGRP1, TAF4, TNFRSF9, UNC119, VEGFA, VNN1, ZEB1 (PMID 16979875)
- IL2, IL2RA, TNF (PMID 16930873)
- RREB1, SLC39A3 (PMID 21613827)
- BCL2 (PMID 12107073)

Zinc binds to protein:
- BRCA1, LIG3, PML, RAD18 (PMID 36087615)
- ALB, TF (PMID 17034863)
- ALG2 (PMID 18997320)
- APP (PMID 16266835)
- ASPA (PMID 17027983)
- BDKRB1 (PMID 11880373)
- CCS (PMID 15736924)
- ESR1 (PMID 14640689)
- HDAC8 (PMID 16681389)
- IL3 (PMID 1530641)
- INS (PMID 16969698)
- LATS2 (PMID 35027733)
- MID1 (PMID 16529770)
- MMP9 (PMID 17137715)
- MT1A (PMID 10548558)
- MT2A (PMID 15698955)
- MT3 (PMID 11087412)
- PARP1 (PMID 24275069)
- PGLYRP2 (PMID 14506276)
- S100A2 (PMID 17239974)
- SEMG1 (PMID 16582407)
- SIVA1 (PMID 16683188)
- SOD1 (PMID 17888947)
- TP53 (PMID 17327663)
- XPA (PMID 10783332)

Zinc results in increased expression of protein:
- FAS, FASLG, FOS, IFNG, IL1B, IL6, TNF (PMID 16472982)
- IL1RN, IL2, TNFRSF1A (PMID 18842795)
- BAX, CDKN1A (PMID 15880691)
- PPARA, TNFAIP3 (PMID 20427734)
- CXCL8 (PMID 16373669)
- EGR1 (PMID 12107072)
- HIF1A (PMID 16330433)
- HMOX1 (PMID 22564156)
- ICAM1 (PMID 7893746)
- IGFBP3 (PMID 19913001)
- MT3 (PMID 18208603)
- MTF1 (PMID 16719502)
- PTGS2 (PMID 15980035)
- SLC30A1 (PMID 14568174)
- TP53 (PMID 12888634)
- TTC9C (PMID 15984569)

Zinc results in decreased activity of protein:
- ACE (PMID 17114810)
- CASP3 (PMID 12107073)
- ENPP7 (PMID 12885774)
- GLRA1 (PMID 15081878)
- KLK5 (PMID 16517595)
- KLK8 (PMID 16800733)
- OGDH (PMID 17582580)
- PTPN1 (PMID 14644152)
- RELA (PMID 16606632)
- SLC15A1 (PMID 14567632)
- SLC6A3 (PMID 16684900)
- SRC (PMID 16410015)
- ZACN (PMID 12381728)

Zinc results in increased phosphorylation of protein:
- EGFR, MAPK1, MAPK3, SRC (PMID 12915106)
- FOS, JUN (PMID 16373669)
- FOXO1, FOXO4 (PMID 16973122)
- AKT1 (PMID 15980035)
- GSK3B (PMID 17513037)
- MAPK8 (PMID 16606632)
- SLC39A7 (PMID 22317921)

Zinc affects the expression of protein:
- ABL1, EP300, MDM2, TP53 (PMID 16636310)
- IL2, IL2RA, TNF (PMID 16930873)
- MT2A, XAF1 (PMID 28507149)
- SLC39A4 (PMID 20479680)

Zinc deficiency results in increased activity of protein:
- CREB1, CUX1, ETV4, FOXH1, HSF1, MYB, SP1, STAT4, VDR (PMID 18356318)

Zinc deficiency results in decreased expression of protein:
- BCL2, CCND1, MYC (PMID 21600978)
- CXCL8 (PMID 12812920)
- EGR1 (PMID 12107072)
- GCLM (PMID 23377617)

Zinc affects the localization of protein:
- APLP1, APLP2 (PMID 24855651)
- ARRB2 (PMID 16959833)
- FOXO1 (PMID 16973122)
- TP53 (PMID 12107073)

Zinc results in increased secretion of protein:
- HBEGF, MMP3 (PMID 12972402)
- IL1B, TNF (PMID 2107032)
- IFNG (PMID 17150331)

Zinc results in increased activity of protein:
- HRG (PMID 8690451)
- HSF1 (PMID 16460681)
- JUN (PMID 16606632)
- MTF1 (PMID 1459136)

Zinc results in decreased phosphorylation of protein:
- AKT1, MAPK1, MAPK3 (PMID 19913001)

Zinc results in increased cleavage of protein:
- CASP3 (PMID 16799065)
- PARP1 (PMID 16472982)

Zinc deficiency results in decreased activity of protein:
- CAT (PMID 9330853)
- STAT3 (PMID 28086195)

Zinc deficiency affects the localization of protein:
- NFE2L2 (PMID 23377617)
- NFKB1 (PMID 21600978)

Zinc results in increased expression of protein mutant form:
- PML, RARA (PMID 16330433)

Zinc affects the folding of protein:
- SOD1 (PMID 26694608)
- TP53 (PMID 16768444)

Zinc binds to protein alternative form:
- APP (PMID 15699049)

Zinc results in increased degradation of protein modified form:
- APP (PMID 18068270)

Zinc results in increased secretion of protein alternative form:
- APP (PMID 16648635)

Zinc results in decreased localization of protein:
- ARNT (PMID 11739637)

Zinc affects the folding of protein polymorphism:
- ATXN3 (PMID 17300980)

Zinc analog results in increased expression of mRNA:
- CXCL8 (PMID 23724284)

Zinc deficiency results in increased degradation of protein:
- FOXA2 (PMID 12107072)

Zinc results in decreased secretion of protein:
- IL10 (PMID 17150331)

Zinc deficiency results in decreased expression of:
- IL2 (PMID 12389026)

Zinc binds to protein binds to protein:
- INS (PMID 16362452)

Zinc results in increased ubiquitination of protein:
- MDM2 (PMID 16965791)

Zinc results in increased localization of protein:
- NFATC4 (PMID 17044076)

Zinc results in increased activity of promoter:
- NFE2L2 (PMID 21643505)

Zinc deficiency results in increased cleavage of protein:
- PARP1 (PMID 23377617)

Zinc results in increased folding of protein:
- PARP1 (PMID 31152818)

Zinc results in increased degradation of protein:
- PTEN (PMID 15980035)

Zinc binds to mutant form:
- SOD1 (PMID 19325915)

Zinc deficiency results in decreased phosphorylation of protein:
- STAT3 (PMID 28086195)

Interactions in context:
- A1BG protein binds to Zinc (PMID 23896426)
- A2M protein binds to Zinc (PMID 23896426)
- Zinc inhibits the reaction [Magnesium results in increased activity of ABCB1 protein] (PMID 2900677)
- [PCI 5002 co-treated with Zinc] results in increased expression of ABHD2 mRNA (PMID 18593933)
- [PCI 5002 co-treated with Zinc] results in increased expression of ABTB2 mRNA (PMID 18593933)
- Zinc inhibits the reaction [N,N,N',N'-tetrakis(2-pyridylmethyl)ethylenediamine results in decreased expression of ACADL protein] (PMID 19637192)
- [PCI 5002 co-treated with Zinc] results in increased expression of ACVR2A mRNA (PMID 18593933)
- [Zinc co-treated with Tetradecanoylphorbol Acetate] affects the expression of ADAM12 mRNA (PMID 16979875)
- [Zinc co-treated with Tetradecanoylphorbol Acetate] affects the expression of ADAM8 mRNA (PMID 16979875)
- [PCI 5002 co-treated with Zinc] results in increased expression of ADGRE3 mRNA (PMID 18593933)
- [PCI 5002 co-treated with Zinc] results in increased expression of ADIPOR2 mRNA (PMID 18593933)
- [PCI 5002 co-treated with Zinc] results in increased expression of ADM mRNA (PMID 18593933)
- [PCI 5002 co-treated with Zinc] results in increased expression of ADNP2 mRNA (PMID 18593933)
- Zinc binds to and results in increased activity of ADRB2 protein (PMID 16567806)
- Zinc promotes the reaction [Isoproterenol binds to and results in increased activity of ADRB2 protein] (PMID 11752207)
- [PCI 5002 co-treated with Zinc] results in increased expression of AEN mRNA (PMID 18593933)
- [PCI 5002 co-treated with Zinc] results in increased expression of AFF4 mRNA (PMID 18593933)
- [PCI 5002 co-treated with Zinc] results in increased expression of AGO2 mRNA (PMID 18593933)
- AGT protein binds to Zinc (PMID 23896426)
- [PCI 5002 co-treated with Zinc] results in increased expression of AHSA1 mRNA (PMID 18593933)
- [PCI 5002 co-treated with Zinc] results in increased expression of AHSA2P mRNA (PMID 18593933)
- AHSG protein binds to Zinc (PMID 23896426)
- [PCI 5002 co-treated with Zinc] results in increased expression of AKAP17A mRNA (PMID 18593933)
- [PCI 5002 co-treated with Zinc] results in increased expression of AKIRIN1 mRNA (PMID 18593933)
- [PCI 5002 co-treated with Zinc] results in decreased expression of AKR1C1 mRNA (PMID 18593933)
- 2-(4-morpholinyl)-8-phenyl-4H-1-benzopyran-4-one inhibits the reaction [Zinc results in increased phosphorylation of AKT1 protein] (PMID 17513037)
- 2-(4-morpholinyl)-8-phenyl-4H-1-benzopyran-4-one inhibits the reaction [Zinc results in increased phosphorylation of and results in increased activity of AKT1 protein] (PMID 16973122)
- 2-dimethylamino-4,5,6,7-tetrabromo-1H-benzimidazole inhibits the reaction [Zinc results in increased phosphorylation of AKT1 protein] (PMID 22317921)
- 4-((3-bromophenyl)amino)-6,7-dimethoxyquinazoline inhibits the reaction [Zinc results in increased phosphorylation of AKT1 protein] (PMID 15980035)
- AG 1879 inhibits the reaction [Zinc results in increased phosphorylation of AKT1 protein] (PMID 15980035)
- AKT1 protein inhibits the reaction [Zinc results in increased expression of PTGS2 mRNA] (PMID 15980035)
- PTEN protein inhibits the reaction [Zinc results in increased phosphorylation of AKT1 protein] (PMID 15980035)
- SB 203580 inhibits the reaction [Zinc results in increased phosphorylation of AKT1 protein] (PMID 15980035)
- SLC39A7 mutant form inhibits the reaction [Zinc results in increased phosphorylation of AKT1 protein] (PMID 22317921)
- Wortmannin inhibits the reaction [Zinc results in increased phosphorylation of AKT1 protein] (PMID 15980035, 17513037)
- Wortmannin inhibits the reaction [Zinc results in increased phosphorylation of and results in increased activity of AKT1 protein] (PMID 16973122)
- Zinc results in increased phosphorylation of and results in increased activity of AKT1 protein (PMID 16973122)
- Cadmium affects the reaction [[Zinc co-treated with Dithiothreitol] inhibits the reaction [Lead results in decreased activity of ALAD protein]] (PMID 21910133)
- [Zinc co-treated with Dithiothreitol] inhibits the reaction [Lead results in decreased activity of ALAD protein] (PMID 21910133)
- ALB protein binds to Zinc (PMID 23896426)
- ALDOA protein binds to Zinc (PMID 14534351)
- AMBP protein binds to Zinc (PMID 23896426)
- [PCI 5002 co-treated with Zinc] results in increased expression of AMMECR1L mRNA (PMID 18593933)
- [PCI 5002 co-treated with Zinc] results in increased expression of ANKRD11 mRNA (PMID 18593933)
- [PCI 5002 co-treated with Zinc] results in increased expression of ANKRD12 mRNA (PMID 18593933)
- [PCI 5002 co-treated with Zinc] results in increased expression of ANKRD37 mRNA (PMID 18593933)
- [Zinc co-treated with Tetradecanoylphorbol Acetate] affects the expression of ANXA10 mRNA (PMID 16979875)
- [Zinc co-treated with Tetradecanoylphorbol Acetate] affects the expression of ANXA3 mRNA (PMID 16979875)
- [PCI 5002 co-treated with Zinc] results in increased expression of AOC2 mRNA (PMID 18593933)
- [PCI 5002 co-treated with Zinc] results in increased expression of AP1G1 mRNA (PMID 18593933)
- [PCI 5002 co-treated with Zinc] results in increased expression of AP4B1 mRNA (PMID 18593933)
- [PCI 5002 co-treated with Zinc] results in increased expression of AP5Z1 mRNA (PMID 18593933)
- APCS protein binds to Zinc (PMID 23896426)
- APLP1 protein binds to Zinc (PMID 24855651)
- Edetic Acid inhibits the reaction [Zinc affects the localization of APLP1 protein] (PMID 24855651)
- Zinc promotes the reaction [APLP1 protein binds to APLP1 protein] (PMID 24855651)
- Zinc promotes the reaction [APLP1 protein binds to APLP2 protein] (PMID 24855651)
- Zinc promotes the reaction [APP protein binds to APLP1 protein] (PMID 24855651)
- APLP2 protein binds to Zinc (PMID 24855651)
- Edetic Acid inhibits the reaction [Zinc affects the localization of APLP2 protein] (PMID 24855651)
- Zinc promotes the reaction [APLP2 protein binds to APLP2 protein] (PMID 24855651)
- Zinc promotes the reaction [APP protein binds to APLP2 protein] (PMID 24855651)
- APOA1 protein binds to Zinc (PMID 23896426)
- APOA2 protein binds to Zinc (PMID 23896426)
- APOA4 protein binds to Zinc (PMID 23896426)
- APOB protein binds to Zinc (PMID 23896426)
- Zinc inhibits the reaction [N,N,N',N'-tetrakis(2-pyridylmethyl)ethylenediamine results in decreased expression of APOB protein] (PMID 19637192)
- APOE protein binds to Zinc (PMID 23896426)
- APOL1 protein binds to Zinc (PMID 23896426)
- APP protein binds to Zinc (PMID 24855651)
- APP protein modified form binds to Zinc (PMID 16404590)
- Clioquinol inhibits the reaction [Zinc results in increased secretion of APP protein alternative form] (PMID 16648635)
- Zinc binds to and affects the folding of APP protein (PMID 16325427)
- Zinc inhibits the reaction [APP protein modified form results in increased reduction of Copper] (PMID 12572668)
- Zinc inhibits the reaction [APP protein results in increased reduction of Copper] (PMID 12572668)
- Zinc promotes the reaction [APP protein binds to APP protein] (PMID 24855651)
- Zinc promotes the reaction [Heparin binds to APP protein] (PMID 25835329)
- [PCI 5002 co-treated with Zinc] results in increased expression of ARAP2 mRNA (PMID 18593933)
- [PCI 5002 co-treated with Zinc] results in increased expression of ARC mRNA (PMID 18593933)
- [PCI 5002 co-treated with Zinc] results in increased expression of AREG mRNA (PMID 18593933)
- [PCI 5002 co-treated with Zinc] results in increased expression of ARFGEF2 mRNA (PMID 18593933)
- [PCI 5002 co-treated with Zinc] results in increased expression of ARHGAP27 mRNA (PMID 18593933)
- [PCI 5002 co-treated with Zinc] results in increased expression of ARHGEF7 mRNA (PMID 18593933)
- [Zinc co-treated with Tetradecanoylphorbol Acetate] affects the expression of ARHGEF9 mRNA (PMID 16979875)
- [PCI 5002 co-treated with Zinc] results in increased expression of ARID4B mRNA (PMID 18593933)
- [PCI 5002 co-treated with Zinc] results in increased expression of ARIH1 mRNA (PMID 18593933)
- [PCI 5002 co-treated with Zinc] results in increased expression of ARK2N mRNA (PMID 18593933)
- [PCI 5002 co-treated with Zinc] results in increased expression of ARL14 mRNA (PMID 18593933)
- [Zinc co-treated with Tetradecanoylphorbol Acetate] affects the expression of ARL4C mRNA (PMID 16979875)
- [PCI 5002 co-treated with Zinc] results in increased expression of ARL5B mRNA (PMID 18593933)
- Zinc inhibits the reaction [ARNT protein binds to HIF1A protein] (PMID 11739637)
- [Zinc results in decreased localization of ARNT protein] inhibits the reaction [ARNT protein binds to HIF1A protein] (PMID 11739637)
- [Zinc results in increased expression of HIF1A mRNA alternative form] which results in decreased localization of ARNT protein (PMID 11739637)
- [PCI 5002 co-treated with Zinc] results in increased expression of ARPC5L mRNA (PMID 18593933)
- [PCI 5002 co-treated with Zinc] results in increased expression of ARPP19 mRNA (PMID 18593933)
- [PCI 5002 co-treated with Zinc] results in increased expression of ARRDC2 mRNA (PMID 18593933)
- [PCI 5002 co-treated with Zinc] results in increased expression of ASAP1 mRNA (PMID 18593933)
- [PCI 5002 co-treated with Zinc] results in increased expression of ASNS mRNA (PMID 18593933)
- [Zinc co-treated with Tetradecanoylphorbol Acetate] affects the expression of ASS1 mRNA (PMID 16979875)
- [PCI 5002 co-treated with Zinc] results in increased expression of ATF3 mRNA (PMID 18593933)
- [PCI 5002 co-treated with Zinc] results in increased expression of ATF4 mRNA (PMID 18593933)
- [Zinc co-treated with Tetradecanoylphorbol Acetate] affects the expression of ATF5 mRNA (PMID 16979875)
- [PCI 5002 co-treated with Zinc] results in increased expression of ATF7IP mRNA (PMID 18593933)
- [PCI 5002 co-treated with Zinc] results in increased expression of ATG101 mRNA (PMID 18593933)
- [PCI 5002 co-treated with Zinc] results in increased expression of ATG12 mRNA (PMID 18593933)
- [PCI 5002 co-treated with Zinc] results in increased expression of ATG5 mRNA (PMID 18593933)
- [PCI 5002 co-treated with Zinc] results in increased expression of ATP6V1C1 mRNA (PMID 18593933)
- Zinc promotes the reaction [ATXN3 protein polymorphism binds to ATXN3 protein polymorphism] (PMID 17300980)
- [PCI 5002 co-treated with Zinc] results in increased expression of AVL9 mRNA (PMID 18593933)
- [PCI 5002 co-treated with Zinc] results in increased expression of AVPI1 mRNA (PMID 18593933)
- [PCI 5002 co-treated with Zinc] results in increased expression of AZIN1 mRNA (PMID 18593933)
- [PCI 5002 co-treated with Zinc] results in increased expression of B3GNT2 mRNA (PMID 18593933)
- [PCI 5002 co-treated with Zinc] results in increased expression of B3GNT5 mRNA (PMID 18593933)
- [PCI 5002 co-treated with Zinc] results in increased expression of BAG2 mRNA (PMID 18593933)
- [PCI 5002 co-treated with Zinc] results in increased expression of BAG3 mRNA (PMID 18593933)
- [PCI 5002 co-treated with Zinc] results in increased expression of BAIAP2 mRNA (PMID 18593933)
- [PCI 5002 co-treated with Zinc] results in increased expression of BANP mRNA (PMID 18593933)
- [Lead co-treated with Cadmium co-treated with Mercury co-treated with Copper co-treated with Zinc co-treated with Manganese co-treated with Chromium co-treated with Nickel] results in increased expression of BAX protein (PMID 29115570)
- Luteolin affects the reaction [[Lead co-treated with Cadmium co-treated with Mercury co-treated with Copper co-treated with Zinc co-treated with Manganese co-treated with Chromium co-treated with Nickel] results in increased expression of BAX protein] (PMID 29115570)
- Zinc inhibits the reaction [N,N,N',N'-tetrakis(2-pyridylmethyl)ethylenediamine inhibits the reaction [SLC39A6 mutant form inhibits the reaction [trichostatin A results in increased expression of BAX protein]]] (PMID 19887557)
- [PCI 5002 co-treated with Zinc] results in increased expression of BCAS2 mRNA (PMID 18593933)
- [PCI 5002 co-treated with Zinc] results in increased expression of BCL10 mRNA (PMID 18593933)
- Acetylcysteine inhibits the reaction [Zinc deficiency results in decreased expression of BCL2 protein] (PMID 21600978)
- Thioctic Acid inhibits the reaction [Zinc deficiency results in decreased expression of BCL2 protein] (PMID 21600978)
- [Zinc co-treated with Tetradecanoylphorbol Acetate] affects the expression of BCL2 mRNA (PMID 16979875)
- Zinc inhibits the reaction [N,N,N',N'-tetrakis(2-pyridylmethyl)ethylenediamine inhibits the reaction [SLC39A6 mutant form inhibits the reaction [trichostatin A results in decreased expression of BCL2 protein]]] (PMID 19887557)
- [Zinc results in increased localization of [IKBKB protein binds to NFKBIA protein]] which results in increased expression of BCL2 protein (PMID 17029595)
- [Zinc co-treated with Tetradecanoylphorbol Acetate] affects the expression of BCL2A1 mRNA (PMID 16979875)
- Zinc inhibits the reaction [N,N,N',N'-tetrakis(2-pyridylmethyl)ethylenediamine inhibits the reaction [SLC39A6 mutant form inhibits the reaction [trichostatin A results in decreased expression of BCL2L1 protein]]] (PMID 19887557)
- [PCI 5002 co-treated with Zinc] results in increased expression of BCL2L15 mRNA (PMID 18593933)
- [PCI 5002 co-treated with Zinc] results in increased expression of BCL3 mRNA (PMID 18593933)
- [PCI 5002 co-treated with Zinc] results in increased expression of BCR mRNA (PMID 18593933)
- Zinc affects the reaction [Enalaprilat results in increased activity of BDKRB1 protein] (PMID 11880373)
- [PCI 5002 co-treated with Zinc] results in increased expression of BEX2 mRNA (PMID 18593933)
- [PCI 5002 co-treated with Zinc] results in increased expression of BICD1 mRNA (PMID 18593933)
- [PCI 5002 co-treated with Zinc] results in increased expression of BMAL1 mRNA (PMID 18593933)
- [PCI 5002 co-treated with Zinc] results in increased expression of BNIP2 mRNA (PMID 18593933)
- [PCI 5002 co-treated with Zinc] results in increased expression of BRAF mRNA (PMID 18593933)
- [PCI 5002 co-treated with Zinc] results in increased expression of BRAP mRNA (PMID 18593933)
- sodium arsenite inhibits the reaction [Zinc binds to BRCA1 protein] (PMID 36087615)
- [PCI 5002 co-treated with Zinc] results in increased expression of BTAF1 mRNA (PMID 18593933)
- [PCI 5002 co-treated with Zinc] results in increased expression of BTG2 mRNA (PMID 18593933)
- [PCI 5002 co-treated with Zinc] results in increased expression of C11ORF96 mRNA (PMID 18593933)
- [PCI 5002 co-treated with Zinc] results in increased expression of C15ORF39 mRNA (PMID 18593933)
- [PCI 5002 co-treated with Zinc] results in increased expression of C17ORF67 mRNA (PMID 18593933)
- [PCI 5002 co-treated with Zinc] results in increased expression of C1ORF52 mRNA (PMID 18593933)
- C1QB protein binds to Zinc (PMID 23896426)
- C1QC protein binds to Zinc (PMID 23896426)
- C1R protein binds to Zinc (PMID 23896426)
- C1S protein binds to Zinc (PMID 23896426)
- [PCI 5002 co-treated with Zinc] results in increased expression of C21ORF91 mRNA (PMID 18593933)
- [PCI 5002 co-treated with Zinc] results in increased expression of C2ORF42 mRNA (PMID 18593933)
- C3 protein binds to Zinc (PMID 23896426)
- C4B protein binds to Zinc (PMID 23896426)
- C4BPA protein binds to Zinc (PMID 23896426)
- C4BPB protein binds to Zinc (PMID 23896426)
- C5 protein binds to Zinc (PMID 23896426)
- [PCI 5002 co-treated with Zinc] results in increased expression of C5AR1 mRNA (PMID 18593933)
- C6 protein binds to Zinc (PMID 23896426)
- C8A protein binds to Zinc (PMID 23896426)
- C8B protein binds to Zinc (PMID 23896426)
- C8G protein binds to Zinc (PMID 23896426)
- CA1 gene SNP affects the abundance of Zinc (PMID 23720494)
- [Zinc co-treated with Tetradecanoylphorbol Acetate] affects the expression of CA14 mRNA (PMID 16979875)
- [PCI 5002 co-treated with Zinc] results in increased expression of CA2 mRNA (PMID 18593933)
- [PCI 5002 co-treated with Zinc] results in increased expression of CACYBP mRNA (PMID 18593933)
- [PCI 5002 co-treated with Zinc] results in increased expression of CAMSAP2 mRNA (PMID 18593933)
- [PCI 5002 co-treated with Zinc] results in increased expression of CAMTA1 mRNA (PMID 18593933)
- [PCI 5002 co-treated with Zinc] results in increased expression of CANT1 mRNA (PMID 18593933)
- [Zinc co-treated with Tetradecanoylphorbol Acetate] affects the expression of CAPN11 mRNA (PMID 16979875)
- [Zinc co-treated with Tetradecanoylphorbol Acetate] affects the expression of CAPN9 mRNA (PMID 16979875)
- [PCI 5002 co-treated with Zinc] results in increased expression of CARS1 mRNA (PMID 18593933)
- 6-hydroxy-2,5,7,8-tetramethylchroman-2-carboxylic acid inhibits the reaction [Zinc results in increased cleavage of CASP3 protein] (PMID 16799065)
- [Dopamine co-treated with Zinc deficiency] results in increased activity of CASP3 protein (PMID 23377617)
